Nkx6-2 (MGI:MGI:1352738)
Organism: Mus musculus
Type: Gene Ontology causal activity model

Annotated activities:
- Nkx6-2 has DNA-binding transcription factor activity [direct assay: PMID 8096811]
- Nkx6-2 acts causally upstream of or within regulation of transcription by RNA polymerase II (part of spinal cord motor neuron cell fate specification) [genetic interaction, mutant phenotype: PMID 11567614]
- Nkx6-2 acts causally upstream of or within central nervous system myelination (occurs in white matter) [mutant phenotype: PMID 15601927]
- Nkx6-2 acts causally upstream of or within positive regulation of glial cell differentiation (occurs in neural tube floor plate) [genetic interaction: PMID 15629702]
- Nkx6-2 acts causally upstream of or within negative regulation of cell fate commitment [mutant phenotype: PMID 11567614]
- Nkx6-2 acts causally upstream of or within positive regulation of glial cell differentiation (occurs in neural tube lateral wall) [genetic interaction: PMID 15629702]
- Nkx6-2 acts causally upstream of or within regulation of transcription by RNA polymerase II [mutant phenotype: PMID 11567614]
- Nkx6-2 acts causally upstream of or within positive regulation of cell fate commitment [mutant phenotype: PMID 11567614]
- Nkx6-2 acts causally upstream of or within neuromuscular process controlling balance [mutant phenotype: PMID 15601927]
- Nkx6-2 acts causally upstream of or within cell differentiation (occurs in pancreas; results in acquisition of features of pancreatic A cell) [genetic interaction: PMID 15944193]
- Nkx6-2 acts causally upstream of or within negative regulation of glial cell differentiation (occurs in hindbrain) [genetic interaction: PMID 15629702]
- Nkx6-2 acts causally upstream of or within oligodendrocyte differentiation (occurs in neural tube; results in acquisition of features of oligodendrocyte) [genetic interaction: PMID 15629701]
- Nkx6-2 acts causally upstream of or within endocrine pancreas development (results in development of pancreas) [genetic interaction: PMID 15944193]
- Nkx6-2 acts causally upstream of or within negative regulation of transcription by RNA polymerase II [direct assay: PMID 8096811]
- Nkx6-2 has sequence-specific DNA binding [direct assay: PMID 8096811]
Other statements:
- Nkx6-2 (located in nucleus (part of neuroblast (sensu Vertebrata); part of future spinal cord)) [direct assay: PMID 11567614]
- Nkx6-2 (located in nucleus) [sequence orthology: GO_REF:0000008]